cep120 (ZFIN:ZDB-GENE-140106-268)
GO-CAM causal activity model. Organism: Danio rerio.

Annotated activities:
- cep120 acts causally upstream of or within cilium assembly [mutant phenotype: PMID 25361962]